Drug group: Octreotide
KEGG drug group DG00501

Class:
Hormonal agent
DG01588  Somatostatin receptor agonist

Members:
D00442  Octreotide (USAN/INN)
D02250  Octreotide acetate (JAN)  <JP>
D05230  Octreotide pamoate (USAN)
D06495  Octreotide acetate (USP)  <US>
D11204  Octreotide hydrochloride (USAN)

Comment:
ATC code: H01CB02
